Curated chemical-gene interactions, Comparative Toxicogenomics Database
Organism: Rattus norvegicus

The compound results in decreased expression of mRNA:
- Abcb1b, Acmsd, Acsl3, Apoa2, Apoa4, Apoc3, Bax, Btg2, C7, Cblc, Cdkn1a, Cpq, Cyp2c13, Hsd17b6, Il2ra, Mgmt, Or2at1, Pbsn, Phlda3, Slc16a10, Spink1, Sulf2, Zmat3 (PMID 17070881)

The compound results in increased expression of mRNA:
- Aen, Akr7a3, Aldh1a1, ALDH1A4, Atp6v1d, Ccng1, Cd276, Cryab, Cyp4f5, Ddah1, Epcam, Ephx1, Fas, Fhit, Gria3, Gstm1, Nupr1, Rhobtb2, Serpina7, Sugct, Sult2a1 (PMID 17070881)

Compound: 2-nitro-4-phenylenediamine (MeSH C014706)
